(LRha)1 (Rha)1
KEGG glycan G09983

Properties:
Mass: 310.3
Composition: (LRha)1 (Rha)1

Cross-references:
CCSD
GlyTouCan: G67101AR
JCGGDB: JCGG-STR015082
